EC 1.2.1.70: glutamyl-tRNA reductase (BRENDA) (part 1 of 2)
Reaction: L-glutamate 1-semialdehyde + NADP+ + tRNAGlu = L-glutamyl-tRNAGlu + NADPH + H+
Class: Oxidoreductases > Acting on the aldehyde or oxo group of donors > With NAD+ or NADP+ as acceptor
Synonyms: AtHEMA1, GluRS, glutamate tRNA reductase, glutamate-specific tRNA reductase, glutamyl transfer RNA reductase, glutamyl-tRNA reductase, GluTR, GTR, hemA, HEMA1, HEMA2, reductase, glutamyl-transfer ribonucleate, ZjGluTR
BRENDA pathways: heme metabolism
KEGG pathways: Biosynthesis of secondary metabolites; Microbial metabolism in diverse environments; Porphyrin metabolism
MetaCyc pathways: tetrapyrrole biosynthesis I (from glutamate)

Willows, R.D.; Kannangara, C.G.; Pontoppidan, B. Nucleotides of tRNA(Glu) involved in recognition by barley chloroplast glutamyl-tRNA synthetase and glutamyl-tRNA reductase (1995), Biochim. Biophys. Acta, 1263, 228-234.
Organisms: Hordeum vulgare
Substrates and products: L-glutamyl-tRNAGlu + NADPH + H+ -> L-glutamate 1-semialdehyde + NADP+ + tRNAGlu (A7-U66, U29-A41, A53-U61 and U72 are expected to be required for recognition by the barley chloroplast glutamyl-tRNA(Glu) reductase)
Cofactors: NADPH
Localisation: chloroplast

Loida, P.J.; Thompson, R.L.; Walker, D.M.; CaJacob, C.A. Novel inhibitors of glutamyl-tRNA(Glu) reductase identified through cell-based screening of the heme/chlorophyll biosynthetic pathway (1999), Arch. Biochem. Biophys., 372, 230-237.
Organisms: Arabidopsis thaliana
Natural substrates and products: L-glutamyl-tRNAGlu + NADPH + H+ -> L-glutamate 1-semialdehyde + NADP+ + tRNAGlu (the enzyme catalyzes the initial step of tetrapyrrole biosynthesis in plants and prokaryotes)
Substrates and products: L-glutamyl-tRNAGlu + NADPH + H+ -> L-glutamate 1-semialdehyde + NADP+ + tRNAGlu
Cofactors: NADPH
Inhibitors (-): 2,4-diphenyl-6-styryl-1-p-tolyl-pyridinium boron tetrafluoride (IC50: 0.01 mM); 4-[4-(3,4-dihydroxyphenyl)-2,3-dimethylbutyl]benzene-1,2-diol (IC50: 0.055 mM); 5,6-dichloro-1,3-benzodioxol-2-one (IC50: 0.055 mM)
IC50: 0.01 mM for 2,4-diphenyl-6-styryl-1-p-tolyl-pyridinium boron tetrafluoride (IC50: 0.01 mM); 0.055 mM for 4-[4-(3,4-dihydroxyphenyl)-2,3-dimethylbutyl]benzene-1,2-diol (IC50: 0.055 mM); 0.055 mM for 5,6-dichloro-1,3-benzodioxol-2-one (IC50: 0.055 mM)

Moser, J.; Schubert, W.D.; Heinz, D.W.; Jahn, D. Structure and function of glutamyl-tRNA reductase involved in 5-aminolaevulinic acid formation (2002), Biochem. Soc. Trans., 30, 579-584.
Organisms: Methanopyrus kandleri
Natural substrates and products: L-glutamyl-tRNAGlu + NADPH + H+ -> L-glutamate 1-semialdehyde + NADP+ + tRNAGlu (the enzyme is involved in the C5 pathway)
Substrates and products: L-glutamyl-tRNAGlu + NADPH + H+ -> L-glutamate 1-semialdehyde + NADP+ + tRNAGlu
Cofactors: NADPH
Metals and ions: no significant stimulation by high salt concentrations
Inhibitors (-): 5,5'-dithiobis-(2-nitrobenzoic acid); glutamycin (competitive)
Variants: C48S (complete loss of activity)
Temperature optimum: 90 °C
Cloning: overexpression in Escherichia coli

Pontoppida, B.; Kannangara, C.G. Purification and partial characterization of barley glutamyl-tRNAGlu reductase,the enzyme that directs glutamate to chlorophyll biosynthesis (1994), Eur. J. Biochem., 225, 529-537.
Organisms: Hordeum vulgare
Protein: cultivar Svalöf Bonus
Natural substrates and products: L-glutamyl-tRNAGlu + NADPH + H+ -> L-glutamate 1-semialdehyde + NADP+ + tRNAGlu (the enzyme directs glutamate to chlorophyll biosynthesis)
Substrates and products: L-glutamyl-tRNAGlu + NADPH + H+ -> L-glutamate 1-semialdehyde + NADP+ + tRNAGlu
Inhibitors (-): Cd2+ (1 mM Cd(Ac)2, 92% inhibition); Co2+ (10 mM CoCl2, 78% inhibition); Cu2+ (1 mM CuCl2, 84% inhibition); Fe2+ (5 mM FeSO4, 66% inhibition); Fe3+ (10 mM FeCl3, 80% inhibition); glutamate 1-semialdehyde (0.2 mM, 50% inhibition); heme (0.004 mM, 50% inhibition); Zn2+ (2.5 mM, ZnSO4, 94% inhibition)
Localisation: chloroplast (stroma of greening chloroplast)
Subunits: x * 54000, SDS-PAGE
Molecular weight: 54000 Da (x * 54000, SDS-PAGE); 270000 Da (gel filtration)

Jahn, D. Complex formation between glutamyl-tRNA synthetase and glutamyl-tRNA reductase during the tRNA-dependent synthesis of 5-aminolevulinic acid in Chlamydomonas reinhardtii (1992), FEBS Lett., 314, 77-80.
Organisms: Chlamydomonas reinhardtii
Natural substrates and products: L-glutamyl-tRNAGlu + NADPH + H+ -> L-glutamate 1-semialdehyde + NADP+ + tRNAGlu (complex formation between glutamyl-tRNA synthetase and glutamyl-tRNA reductase during the tRNA-dependent synthesis of 5-aminolevulinic acid)
Substrates and products: L-glutamyl-tRNAGlu + NADPH + H+ -> L-glutamate 1-semialdehyde + NADP+ + tRNAGlu
Cofactors: NADPH

Chen, M.W.; Jahn, D.; O'Neill, G.P.; Soll, D. Purification of the glutamyl-tRNA reductase from Chlamydomonas reinhardtii involved in delta-aminolevulinic acid formation during chlorophyll biosynthesis (1990), J. Biol. Chem., 265, 4058-4063.
Organisms: Chlamydomonas reinhardtii
Natural substrates and products: L-glutamyl-tRNAGlu + NADPH + H+ -> L-glutamate 1-semialdehyde + NADP+ + tRNAGlu (the enzyme is involved in delta-aminolevulinic acid formation during chlorophyll biosynthesis)
Substrates and products: L-glutamyl-tRNAGlu + NADPH + H+ -> L-glutamate 1-semialdehyde + NADP+ + tRNAGlu
Cofactors: NADPH
Subunits: monomer (1 * 130000, SDS-PAGE)
Molecular weight: 130000 Da (glycerol gradient sedimentation, gel filtration)

Rieble, S.; Beale, S.I. Purification of glutamyl-tRNA reductase from Synechocystis sp. PCC 6803 (1991), J. Biol. Chem., 266, 9740-9745.
Organisms: Synechocystis sp.
Protein: PCC 6803
Substrates and products: L-glutamyl-tRNAGlu + NADH + H+ -> L-glutamate 1-semialdehyde + NAD+ + tRNAGlu (much higher activity occurs with NADPH than with NADH); L-glutamyl-tRNAGlu + NADPH + H+ -> L-glutamate 1-semialdehyde + NADP+ + tRNAGlu
Cofactors: NADH (much higher activity occurs with NADPH than with NADH); NADPH (half-maximal rate at 0.005 mM, saturation is not reached even at 10 mM NADH)
Inhibitors (-): heme (0.05 mM, 50% inhibition)
Subunits: x * 39000, SDS-PAGE
Molecular weight: 39000 Da (x * 39000, SDS-PAGE); 350000 Da (glycerol density gradient centrifugation)

Moser, J.; Lorenz, S.; Hubschwerlen, C.; Rompf, A.; Jahn, D. Methanopyrus kandleri glutamyl-tRNA reductase (1999), J. Biol. Chem., 274, 30679-30685.
Organisms: Methanopyrus kandleri
Protein: hemA (Q9UXR8)
Substrates and products: L-glutamyl-tRNAGlu + NADPH + H+ -> L-glutamate 1-semialdehyde + NADP+ + tRNAGlu (in absence of NADPH, an esterase activity of GluTR hydrolyzes the highly reactive thioester of tRNAGlu to release glutamate)
Cofactors: the enzyme does not possess a chromophoric prosthetic group; NADPH
Inhibitors (-): 5,5'-dithiobis(2-nitrobenzoic acid) (1.0 mM, 90% inhibition); glutamate-1-semialdehyde (1.0 mM, 50% inhibition); glutamycin (2.5 mM, 75% inhibition); heme (0.007 mM, 70% inhibition); iodoacetamide (0.01 mM, 30% inhibition, 0.1 mM, complete inhibition); N-tosyl-L-phenylalaninechloromethyl ketone (0.1 mM, 90% inhibition, 1.0 mM, complete inhibition); PbCl2 (0.1 mM, 60% inhibition, 1.0 mM, complete inhibition); PtCl4 (0.1 mM, 55% inhibition, 1.0 mM, 90% inhibition); ZnCl2 (0.2 mM, 45% inhibition, 5.0 mM, 90% inhibition)
Variants: C393S (95% of the GluTR reductase activity compared to wild-type enzyme, 100% of the GluTR esterase activity compared to wild-type enzyme); C42S (no GluTR reductase and GluTR esterase activity); C48S (90% of the GluTR reductase activity compared to wild-type enzyme, 95% of the GluTR esterase activity compared to wild-type enzyme); C6S (130% of the GluTR reductase activity compared to wild-type enzyme, 120% of the GluTR esterase activity compared to wild-type enzyme); C90S (85% of the GluTR reductase activity compared to wild-type enzyme, 105% of the GluTR esterase activity compared to wild-type enzyme); H84A (no GluTR reductase activity, 5% of the GluTR esterase activity compared to wild-type enzyme); H84N (30% of the GluTR reductase activity compared to wild-type enzyme, 15% of the GluTR esterase activity compared to wild-type enzyme)
Subunits: x * 45436, electrospray ionization mass spectrometry
Molecular weight: 45436 Da (x * 45436, electrospray ionization mass spectrometry); 190000 Da (gel filtration)
pH optimum: 8.1
Temperature optimum: 90 °C
pI: 6 (isoelectric focusing)
Cloning: overexpression in Escherichia coli

Schauer, S.; Chaturvedi, S.; Randau, L.; Moser, J.; Kitabatake, M.; Lorenz, S.; Verkamp, E.; Schubert, W.D.; Nakayashiki, T.; Murai, M.; Wall, K.; Thomann, H.U.; Heinz, D.W.; Inokuchi, H.; Soll, D.; Jahn, D. Escherichia coli glutamyl-tRNA reductase. Trapping the thioester intermediate (2002), J. Biol. Chem., 277, 48657-48663.
Organisms: Escherichia coli
Substrates and products: L-glutamyl-tRNAGlu + NADPH + H+ -> L-glutamate 1-semialdehyde + NADP+ + tRNAGlu (in presence of NADPH, the end product, glutamate-1-semialdehyde is formed. In the absence of NADPH, Escherichia coli GluTR exhibits substrate esterase activity)
Cofactors: NADPH
Metals and ions: Ca2+ (restores activity after treatment with chelating agents); Mg2+ (stimulates, restores activity after treatment with chelating agents); Mn2+ (restores activity after treatment with chelating agents)
Inhibitors (-): 1,10-phenanthroline (5 mM, 25% inhibition); 2,2'-dipyridyl (5 mM, 20% inhibition); 5,5'-dithiobis(2-nitrobenzoic acid) (1 mM, 80% inhibition); Co2+; EDTA (10 mM, 55% inhibition); EGTA (10 mM, 35% inhibition); glutamycin (3 mM, 90% inhibition); iodoacetamide (0.1 mM, complete inhibition); Ni2+; PtCl4 (1 mM, 90% inhibition)
KM: 0.024 mM for L-glutamyl-tRNAGlu (pH 8.1, 37°C); 0.039 mM for NADPH (pH 8.1, 37°C)
kcat: 0.13 s-1 for L-glutamyl-tRNAGlu (pH 8.1, 37°C); 0.15 s-1 for NADPH (pH 8.1, 37°C)
Variants: C170S (mutant enzyme with esterase activity 95% of the wild-type activity and reductase activity with 90% of the wild-type activity); C50S (mutant enzyme with no esterase and reductase activity); C74S (mutant enzyme with esterase activity 110% of the wild-type activity and reductase activity with 120% of the wild-type activity); E114K (mutant enzyme with no esterase and reductase activity); G106N (mutant enzyme with no esterase and reductase activity); G191D (mutant enzyme reveals esterase, 105% of the wild-type activity, but no reductase activity); G44C/S105N/A326T (mutant enzyme with no esterase and reductase activity); G7D (mutant enzyme with no esterase and reductase activity); R314C (mutant enzyme with no esterase and reductase activity); S145F (mutant enzyme with no esterase and reductase activity); S22L/S164F (mutant enzyme with no esterase and reductase activity)
Subunits: dimer (2 * 48000, homodimer with an extended structure, SDS-PAGE); dimer (2 * 48448, homodimer with an extended structure, electrospray ionization mass spectrometry)
Molecular weight: 48000 Da (2 * 48000, homodimer with an extended structure, SDS-PAGE); 48448 Da (2 * 48448, homodimer with an extended structure, electrospray ionization mass spectrometry); 180000 Da (gel filtration)
Cloning: overexpression in Escherichia coli
Names used: GluTR

Randau, L.; Schauer, S.; Ambrogelly, A.; Salazar, J.C.; Moser, J.; Sekine, S.; Yokoyama, S.; Soll, D.; Jahn, D. tRNA recognition by glutamyl-tRNA reductase (2004), J. Biol. Chem., 279, 34931-34937.
Organisms: Escherichia coli
Natural substrates and products: L-glutamyl-tRNAGlu + NADPH + H+ -> L-glutamate 1-semialdehyde + NADP+ + tRNAGlu (the enzyme catalyzes the initial step of tetrapyrrole biosynthesis)
Substrates and products: L-glutamyl-tRNAGlu + NADPH + H+ -> L-glutamate 1-semialdehyde + NADP+ + tRNAGlu (the enzyme interacts directly with the amino-acylated acceptor stem and the D-stem, whereas the anticodon domain serves as a major recognition element of aminoacyl tRNA synthetases)
Cofactors: NADPH

Schubert, W.D.; Moser, J.; Schauer, S.; Heinz, D.W.; Jahn, D. Structure and function of glutamyl-tRNA reductase, the first enzyme of tetrapyrrole biosynthesis in plants and prokaryotes (2002), Photosynth. Res., 74, 205-215 (c).
Organisms: Methanopyrus kandleri
Natural substrates and products: L-glutamyl-tRNAGlu + NADPH + H+ -> L-glutamate 1-semialdehyde + NADP+ + tRNAGlu (the enzyme catalyzes the initial step of tetrapyrrole biosynthesis)
Substrates and products: L-glutamyl-tRNAGlu + NADPH + H+ -> L-glutamate 1-semialdehyde + NADP+ + tRNAGlu
Cofactors: NADPH
Crystal structure: crystallized in presence of glutamycin, the structure is solved by the multiple isomorphous replacement method using three heavy atom derivatives. The structure is subsequently refined at a resolution of 1.95 A
Names used: GluTR

Vothknecht, U.C.; Kannangara, C.G.; von Wettstein, D. Barley glutamyl tRNAGlu reductase: mutations affecting haem inhibition and enzyme activity (1998), Phytochemistry, 47, 513-519.
Organisms: Hordeum vulgare
Natural substrates and products: L-glutamyl-tRNAGlu + NADPH + H+ -> L-glutamate 1-semialdehyde + NADP+ + tRNAGlu
Cofactors: NADPH
Inhibitors (-): heme (0.002 mM, 63% inhibition of non-truncated enzyme)
Variants: I318L/R322G/N454D (mutant enzyme with greatly reduced activity); I464P (mutant enzyme with greatly reduced activity); L387H/L302S (mutant enzyme with greatly reduced activity); M122K/K154N/F371L/E400K (mutant enzyme with greatly reduced activity); a 30 amino acid N-terminal deletion has no detrimental effect on the catalytic activity of the enzyme

Masuda, T.; Ohta, H.; Shioi, Y.; Tsuji, H.; Takamiya, K.i. Stimulation of glutamyl-tRNA reductase activity by benzyladenine in greening cucumber cotyledons (1995), Plant Cell Physiol., 36, 1237-1243.
Organisms: Cucumis sativus
Protein: L. cv. Aonagajibai
Natural substrates and products: L-glutamyl-tRNAGlu + NADPH + H+ -> L-glutamate 1-semialdehyde + NADP+ + tRNAGlu (stimulation of the synthesis of 5-aminolevulinic acid by benzyladenine is caused by increased levels of glutamyl-tRNA reductase and that the reductase is the regulatory and rate-determining enzyme in the 5-aminolevulinic-synthesis system except in untreated etioplasts, in which the level of glutamyl-tRNA may be rate-determining factor)
Substrates and products: L-glutamyl-tRNAGlu + NADPH + H+ -> L-glutamate 1-semialdehyde + NADP+ + tRNAGlu
Cofactors: NADPH
Source tissue: cotyledon; seed

Masuda, T.; Ohta, H.; Shioi, Y.; Takamiya, K.i. Light regulation of 5-aminolevulinic acid-synthesis system in Cucumis sativus: light stimulates activity of glutamyl-tRNA reductase during greening (1996), Plant Physiol. Biochem., 34, 11-16.
Organisms: Cucumis sativus
Natural substrates and products: L-glutamyl-tRNAGlu + NADPH + H+ -> L-glutamate 1-semialdehyde + NADP+ + tRNAGlu (glutamyl-tRNA reductase is the solely light-regulated enzyme of 5-aminolevulinic acid-synthesis system, and the elevation of glutamate by light may contribute to the stimulation of 5-aminolevulinic acid synthesis)
Substrates and products: L-glutamyl-tRNAGlu + NADPH + H+ -> L-glutamate 1-semialdehyde + NADP+ + tRNAGlu
Cofactors: NADPH
Source tissue: cotyledon (greening)

Vothknecht, U.C.; Kannangara, C.G.; von Wettstein, D. Expression of catalytically active barley glutamyl tRNAGlu reductase in Escherichia coli as a fusion protein with glutathione S-transferase (1996), Proc. Natl. Acad. Sci. USA, 93, 9287-9291.
Organisms: Hordeum vulgare
Protein: HEMA1 (Q42843)
Natural substrates and products: L-glutamyl-tRNAGlu + NADPH + H+ -> L-glutamate 1-semialdehyde + NADP+ + tRNAGlu (the enzyme catalyzes the initial step of tetrapyrrole biosynthesis)
Substrates and products: L-glutamyl-tRNAGlu + NADPH + H+ -> L-glutamate 1-semialdehyde + NADP+ + tRNAGlu (the fusion protein with glutathione S-transferase uses tRNAGlu from Hordeum vulgare chloroplast preferentially to Escherichia coli tRNAGlu)
Cofactors: heme (the fusion protein with glutathione S-transferase contains heme, which can be reduced by NADPH and oxidized by air); NADPH
Inhibitors (-): hemin (50% inhibition at 0.0015 mM)
Specific activity: 0.12 µmol/min/mg (fusion protein with glutathione S-transferase)
Subunits: tetramer (4 * 60000, SDS-PAGE)
Molecular weight: 60000 Da (4 * 60000, SDS-PAGE); 250000 Da (gel filtration)
Cloning: expression in Escherichia coli as a fusion protein with glutathione S-transferase
Purification: fusion protein with glutathione S-transferase

Schauer, S.; Luer, C.; Moser, J. Large scale production of biologically active Escherichia coli glutamyl-tRNA reductase from inclusion bodies (2003), Protein Expr. Purif., 31, 271-275.
Organisms: Escherichia coli
Natural substrates and products: L-glutamyl-tRNAGlu + NADPH + H+ -> L-glutamate 1-semialdehyde + NADP+ + tRNAGlu (the enzyme catalyzes the initial step of tetrapyrrole biosynthesis in plants and prokaryotes)
Substrates and products: L-glutamyl-tRNAGlu + NADPH + H+ -> L-glutamate 1-semialdehyde + NADP+ + tRNAGlu
Cofactors: NADPH
Specific activity: 0.47 µmol/min/mg
Localisation: inclusion body
pH optimum: 8.1
Temperature optimum: 37 °C
Storage: -80°C, 6*His-tagged enzyme is stable for at least 6 months
Cloning: expression plasmid pBKCwt overexpression of a 6*His-tagged enzyme
Names used: glutamate tRNA reductase; glutamate-specific tRNA reductase; glutamyl transfer RNA reductase; glutamyl-tRNA reductase; GluTR; reductase, glutamyl-transfer ribonucleate

Levican, G.; Katz, A.; Valenzuela, P.; Soell, D.; Orellana, O. A tRNA(Glu) that uncouples protein and tetrapyrrole biosynthesis (2005), FEBS Lett., 579, 6383-6387.
Organisms: Acidithiobacillus ferrooxidans
Protein: strain ATCC 23270
Substrates and products: L-glutamyl-tRNAGlu + NADH + H+ -> L-glutamate 1-semialdehyde + NAD+ + tRNAGlu (Acidithiobacillus ferrooxidans contains three tRNAGlu where only 2 are a substrate for glutamyl-tRNA reductase)
Source tissue: cell culture
Cloning: expression in Escherichia coli BL21
Purification: Ni-affinity chromatography
Names used: glutamyl-tRNA reductase; GluTR

Srivastava, A.; Beale, S.I. Glutamyl-tRNA reductase of Chlorobium vibrioforme is a dissociable homodimer that contains one tightly bound heme per subunit (2005), J. Bacteriol., 187, 4444-4450.
Organisms: Prosthecochloris vibrioformis
Protein: hemA (P28462)
Substrates and products: L-glutamyl-tRNAGlu + NADH + H+ -> L-glutamate 1-semialdehyde + NAD+ + tRNAGlu
Cofactors: heme (one molecule per glutamyl-tRNA reductase molecule)
Activators (+): glutamate-1-semialdehyde aminotransferase (2.5fold activity in presence of glutamate-1-semialdehyde aminotransferase)
Source tissue: cell culture
Subunits: dimer (2 * 49000, gel-filtration in presence of 5% glycerol); monomer (1 * 49000, gel-filtration without glycerol)
Molecular weight: 49000 Da (SDS-PAGE, recombinant protein)
Cloning: expression in Escherichia coli
Purification: Ni-affinity chromatography
Names used: glutamyl-tRNA reductase; GTR

Petricek, M.; Petrickova, K.; Havlicek, L.; Felsberg, J. Occurrence of two 5-aminolevulinate biosynthetic pathways in Streptomyces nodosus subsp. asukaensis is linked with the production of asukamycin (2006), J. Bacteriol., 188, 5113-5123.
Organisms: Streptomyces coelicolor, Streptomyces coelicolor J1501, Streptomyces nodosus
Protein: subspecies asukaensis [Streptomyces nodosus]
Source tissue: cell culture [Streptomyces coelicolor, Streptomyces nodosus]
Variants: the knockout mutant is absolutely dependent on supplementation with 5-aminolevulinic acid [Streptomyces coelicolor, Streptomyces nodosus]
Names used: glutamyl-tRNA reductase [Streptomyces coelicolor, Streptomyces nodosus]; GluTR [Streptomyces coelicolor, Streptomyces nodosus]

Nogaj, L.A.; Beale, S.I. Physical and kinetic interactions between glutamyl-tRNA reductase and glutamate-1-semialdehyde aminotransferase of Chlamydomonas reinhardtii (2005), J. Biol. Chem., 280, 24301-24307.
Organisms: Chlamydomonas reinhardtii
Substrates and products: L-glutamyl-tRNAGlu + NADH + H+ -> L-glutamate 1-semialdehyde + NAD+ + tRNAGlu
Activators (+): glutamate-1-semialdehyde aminotransferase (2.5fold activity in presence of glutamate-1-semialdehyde aminotransferase)
Source tissue: cell culture
Variants: C48A (no activity)
Subunits: dimer (2 * 52500, sucrose gradient sedimentation compared to calculation from sequence); heterotetramer (2 * 52500 + 2 * 46000, sucrose gradient sedimentation of glutamyl-tRNA reductase preincubated with glutamate-1-semialdehyde aminotransferase. Both enzyme also co-precipitate in immunoprecipitation experiments)
Molecular weight: 46000 Da (2 * 52500 + 2 * 46000, sucrose gradient sedimentation of glutamyl-tRNA reductase preincubated with glutamate-1-semialdehyde aminotransferase. Both enzyme also co-precipitate in immunoprecipitation experiments); 52500 Da (2 * 52500 + 2 * 46000, sucrose gradient sedimentation of glutamyl-tRNA reductase preincubated with glutamate-1-semialdehyde aminotransferase. Both enzyme also co-precipitate in immunoprecipitation experiments); 52500 Da (2 * 52500, sucrose gradient sedimentation compared to calculation from sequence); 101000 Da (sucrose density gradient sedimentation, dimer)
Cloning: expression in Escherichia coli
Purification: Ni-affinity chromatography
Names used: glutamyl-tRNA reductase; GTR

Srivastava, A.; Lake, V.; Nogaj, L.A.; Mayer, S.M.; Willows, R.D.; Beale, S.I. The Chlamydomonas reinhardtii gtr gene encoding the tetrapyrrole biosynthetic enzyme glutamyl-trna reductase: structure of the gene and properties of the expressed enzyme (2005), Plant Mol. Biol., 58, 643-658.
Organisms: Chlamydomonas reinhardtii, Chlamydomonas reinhardtii CC-124
Protein: HemA (Q9FPR7) [Chlamydomonas reinhardtii, Chlamydomonas reinhardtii CC-124]
Substrates and products: L-glutamyl-tRNAGlu + NADH + H+ -> L-glutamate 1-semialdehyde + NAD+ + tRNAGlu (the enzyme also exhibits an esterase activity) [Chlamydomonas reinhardtii, Chlamydomonas reinhardtii CC-124]
Cofactors: NADH [Chlamydomonas reinhardtii]
Inhibitors (-): heme (80% inhibition at 0.005 mM) [Chlamydomonas reinhardtii]
Source tissue: cell culture [Chlamydomonas reinhardtii]
Subunits: homodimer (2 * 52500, gel filtration) [Chlamydomonas reinhardtii]
Molecular weight: 52500 Da (deduced from sequence) [Chlamydomonas reinhardtii]
Cloning: expression as His-tag fusion protein in Escherichia coli [Chlamydomonas reinhardtii]
Purification: Ni-affinity chromatography [Chlamydomonas reinhardtii]
Names used: glutamyl-tRNA reductase [Chlamydomonas reinhardtii]; GTR [Chlamydomonas reinhardtii]

Nogaj, L.A.; Srivastava, A.; van Lis, R.; Beale, S.I. Cellular levels of glutamyl-tRNA reductase and glutamate-1-semialdehyde aminotransferase do not control chlorophyll synthesis in Chlamydomonas reinhardtii (2005), Plant Physiol., 139, 389-396.
Organisms: Chlamydomonas reinhardtii
Localisation: chloroplast (glutamyl-tRNA reductase protein is 2fold more abundant in light grown cells compared to dark grown cells)
Source tissue: cell culture
Names used: glutamyl-tRNA reductase; GTR

Yaronskaya, E.; Vershilovskaya, I.; Poers, Y.; Alawady, A.E.; Averina, N.; Grimm, B. Cytokinin effects on tetrapyrrole biosynthesis and photosynthetic activity in barley seedlings (2006), Planta, 224, 700-709.
Organisms: Hordeum vulgare
Protein: mutant albostrians
Source tissue: leaf (kinetin but not cytokinin stimulates expression of glutamyl-tRNA reductase expression in etiolated plants); seedling (kinetin stimulates expression of glutamyl-tRNA reductase in etiolated seedlings)
Names used: glutamyl-tRNA reductase; GluTR

Levican, G.; Katz, A.; de Armas, M.; Nunez, H.; Orellana, O. Regulation of a glutamyl-tRNA synthetase by the heme status (2007), Proc. Natl. Acad. Sci. USA, 104, 3135-3140.
Organisms: Acidithiobacillus ferrooxidans
Protein: strain ATCC 23270
Cofactors: heme (the levels of GluTR are regulated by the heme status)
Activators (+): heme (under high heme requirement for respiration levels of GluTR increase)
Inhibitors (-): heme (when intracellular heme is in excess, the cells respond by a dramatic decrease of the level of GluTR)
Cloning: His(6)-GluTR overexpressed in Escherichia coli BL21 (DE3)
Application: the function of GluTR is regulated by mechanisms that involve the steady-state level of the protein or the activity of the enzyme in response to the cellular heme status
Names used: GluTR

Lueer, C.; Schauer, S.; Virus, S.; Schubert, W.D.; Heinz, D.W.; Moser, J.; Jahn, D. Glutamate recognition and hydride transfer by Escherichia coli glutamyl-tRNA reductase (2007), FEBS J., 274, 4609-4614.
Organisms: Escherichia coli
Protein: hemA (P0A6X1)
Substrates and products: L-glutaminyl-tRNAGlu + NADPH + H+ -> ? + NADP+ + tRNAGlu; L-glutamyl-tRNAGlu + NADPH + H+ -> L-glutamate 1-semialdehyde + NADP+ + tRNAGlu
Cofactors: NADPH
Variants: C50S (inactive); E54K (retains 6% reductase and 2% esterase activity); H99N (retains 5% reductase and 4% esterase activity); Q116L (lacks reductase activity whereas 30% esterase activity is retained); R52K (retains 5% reductase and 4% esterase activity); R52Q (inactive); S109A (retains 28% reductase and 30% esterase activity); T49V (retains 10% reductase and 5% esterase activity)
Cloning: wild-type GluTR and variants produced as N-terminal His6-fusion proteins
Purification: wild-type GluTR and variants
Names used: GluTR

Nagai, S.; Koide, M.; Takahashi, S.; Kikuta, A.; Aono, M.; Sasaki-Sekimoto, Y.; Ohta, H.; Takamiya, K.; Masuda, T. Induction of isoforms of tetrapyrrole biosynthetic enzymes, AtHEMA2 and AtFC1, under stress conditions and their physiological functions in Arabidopsis (2007), Plant Physiol., 144, 1039-1051.
Organisms: Arabidopsis thaliana
Cofactors: NADPH
Activators (+): cycloheximide; is induced in photosynthetic tissues by oxidative stresses such as wounding; Ozone (induces expression in photosynthetic tissues); puromycin
Source tissue: seedling
Variants: insertional knockout mutants show heme contents of the roots about half of that of the wild-type and reduction of the ozone-induced increase in heme content
Application: the tetrapyrrole biosynthetic pathway is controlled by HEMA2 and FC1, which normally functions for heme biosynthesis in nonphotosynthetic tissues, but is induced in photosynthetic tissues under oxidative conditions to supply heme for defensive hemoproteins outside plastids
Names used: HEMA2

Demko, V.; Pavlovic, A.; Hudak, J. Gabaculine alters plastid development and differentially affects abundance of plastid-encoded DPOR and nuclear-encoded GluTR and FLU-like proteins in spruce cotyledons (2010), J. Plant Physiol., 167, 693-700.
Organisms: Picea abies
Protein: HemA (D3JIR5) (Norway spruce)
Natural substrates and products: L-glutamyl-tRNAGlu + NADPH + H+ -> L-glutamate 1-semialdehyde + NADP+ + tRNAGlu
Substrates and products: L-glutamyl-tRNAGlu + NADPH + H+ -> L-glutamate 1-semialdehyde + NADP+ + tRNAGlu
Cofactors: NADPH
Expression: the relative amount of GluTR is similar both in the dark-grown and light/dark-grown gabaculine-treated seedlings additional information
Source tissue: cotyledon
Names used: GluTR

Demko, V.; Pavlovic, A.; Valkova, D.; Slovakova, L.; Grimm, B.; Hudak, J. A novel insight into the regulation of light-independent chlorophyll biosynthesis in Larix decidua and Picea abies seedlings (2009), Planta, 230, 165-176.
Organisms: Larix decidua, Picea abies
Natural substrates and products: L-glutamyl-tRNAGlu + NADPH + H+ -> L-glutamate 1-semialdehyde + NADP+ + tRNAGlu [Picea abies, Larix decidua]
Cofactors: NADPH [Picea abies, Larix decidua]
Expression: down-regulated (etiolation of initially green dark-grown larch cotyledons is connected with decreasing content of glutamyl-tRNA reductase) [Larix decidua]
Source tissue: cotyledon [Picea abies, Larix decidua]; seedling [Picea abies, Larix decidua]
Names used: GluTR [Picea abies, Larix decidua]

Kang, Z.; Wang, Y.; Gu, P.; Wang, Q.; Qi, Q. Engineering Escherichia coli for efficient production of 5-aminolevulinic acid from glucose (2011), Metab. Eng., 13, 492-498.
Organisms: Salmonella enterica subsp. arizonae
Substrates and products: L-glutamyl-tRNAGlu + NADPH + H+ -> L-glutamate 1-semialdehyde + NADP+ + tRNAGlu; hemA with Lys insertion overexpressing Escherichia coli strain shows an increased 5-aminolevulinic acid accumulation indicating that the reduction of glutamyl-tRNA to glutamate-1-semialdehyde is a rate-limiting step
Cloning: hemA ligated into pUC19 vector with a Lys insert between Thr-2 and Leu-3 at N terminus, overexpression in Escherichia coli
Application: biotechnology (recombinant Escherichia coli allows efficient production of 5-aminolevulinic acid directly from glucose)
Names used: GluRS; hemA

de Armas-Ricard, M.; Levican, G.; Katz, A.; Moser, J.; Jahn, D.; Orellana, O. Cellular levels of heme affect the activity of dimeric glutamyl-tRNA reductase (2011), Biochem. Biophys. Res. Commun., 405, 134-139.
Organisms: Acidithiobacillus ferrooxidans
Substrates and products: L-glutamyl-tRNAGlu + NADPH + H+ -> L-glutamate 1-semialdehyde + NADP+ + tRNAGlu
Cofactors: heme (enzyme shows Soret peak at 420 nm and a broad absorbance around 540 nm, data suggest that heme is bound preferentially to the dimeric form of GluTR)
Function: metabolism (GluTR is the first enzyme committed to tetrapyrrole biosynthesis by the C5-pathway)
Subunits: homodimer (2 * 50000, probably enzyme has an overall V shape that makes the protein migrate slower in gel permeation chromatography)
Molecular weight: 50000 Da (SDSPAGE of His6-tagged GluTR); 50490 Da (MALDI-TOF mass spectrometry of His6-tagged GluTR); 104000 Da (cross-linking of GluTR with glutaraldehyde); 148000 Da (relative molecular mass of native recombinant GluTR after removal of His6-tag, determined by gel permeation chromatography)
Cloning: N-terminal His6-tagged GluTR expressed in Escherichia coli
Purification: by Ni2+-Sepharose affinity chromatography to near homogeneity
Names used: GluTR

Schmied, J.; Hedtke, B.; Grimm, B. Overexpression of HEMA1 encoding glutamyl-tRNA reductase (2011), J. Plant Physiol., 168, 1372-1379.
Organisms: Arabidopsis thaliana
Substrates and products: formation of 5-aminolevulinic acid in 5-week-old AtHEMA1-expressing tobacco plants grown in continuous light could be shown to be significantly altered but does not result in significant changes of the amounts of tetrapyrrole intermediates, chlorophyll or heme; up to 7fold increased GluTR content in adult transgenic Arabidopsis plants two days after ethanol application but there is no significant increase in 5-aminolevulinic acid synthesis rates in comparison to ethanol-treated wild-type plants
Function: metabolism (GluTR is the first committed enzyme of plant 5-aminolevulinic acid synthesis and 5-aminolevulinic acid synthesis has been shown to be the rate limiting step of tetrapyrrole biosynthesis)
Variants: as excessive accumulation of GluTR in transgenic plants does not correlate with increased 5-aminolevulinic acid formation, it is hypothesized that 5-aminolevulinic acid synthesis is additionally limited by other effectors that balance the allocation of 5-aminolevulinic acid with the activity of enzymes of chlorophyll and heme biosynthesis
Cloning: AtHemA1 overexpression in Nicotiana tabacum cv Samsun NN using Agrobacterium tumefaciens and Arabidopsis thaliana by transformation
Names used: AtHEMA1; glutamyl-tRNA reductase

Czarnecki, O.; Hedtke, B.; Melzer, M.; Rothbart, M.; Richter, A.; Schroeter, Y.; Pfannschmidt, T.; Grimm, B. An Arabidopsis GluTR binding protein mediates spatial separation of 5-aminolevulinic acid synthesis in chloroplasts (2011), Plant Cell, 23, 4476-4491.
Organisms: Arabidopsis thaliana
Substrates and products: identification of a GluTR binding protein, GluTRBP, that is localized in chloroplasts and is part of a 300000 Da protein complex in the thylakoid membrane, protein does not modulate activity of ALA synthesis, but the knockout of GluTRBP is lethal in Arabidopsis thaliana, whereas mutants expressing reduced levels of GluTRBP contain less heme
Function: metabolism (GluTR is proposed to be the key regulatory enzyme of tetrapyrrole biosynthetic pathway that is tightly controlled at transcriptional and posttranslational levels)
Expression: up-regulated (expression profiles in the first hours of deetiolation of Arabidopsis seedlings show an abundance of GluTR that gradually increased with chlorophyll biosynthesis)
Names used: GluTR